Complex: G-protein coupled receptor 183
Organism: Homo sapiens
Source: CORUM
Cell line: HEK293T cells
Purification: fluorescent resonance energy transfer
Reference: PMID 22913878
CXCR5 and EBI2 form homo- and heterodimers. EBI2 expression modulated CXCR5 homodimeric complexes. HEK293T cells expressing CXCR5/EBI2 and primary activated murine B cells both down-modulated CXCR5-mediated responses, such as Ca(2+) flux, cell migration, and MAPK activation; this modulation did not occur when primary B cells were obtained from EBI2-/- mice. The mechanism involves a reduction in binding affinity of the ligand (CXCL13) for CXCR5 and in the efficacy of G-protein activation in CXCR5/EBI2-coexpressing cells. These findings identify CXCR5/EBI2 heterodimers as functional units that contribute to the plasticity of CXCL13-mediated B-cell responses (PMID: 22913878).
Synonyms: GPR183 homodimer; EBI2 homodimer
Functions: G protein-coupled receptor signaling pathway

Subunits (1):
- GPR183 (G protein-coupled receptor 183): G-protein coupled receptor 183; 2 copies
